Potential mechanisms of ART-induced mitochondrial toxicity
Antiretroviral Therapy-Induced Mitochondrial Toxicity: Potential Mechanisms Beyond Polymerase-γ Inhibition. Shanmugapriya Selvaraj, et al. Clin Pharmacol Ther. 2014 Jul;96(1):110-120. PMC4065195, F6

Potential mechanisms of ART-induced mitochondrial toxicity. A. Biosynthesis of endogenous nucleotides under normal conditions: Deoxyribonucleotise (dN) is transported into the cell through nucleoside transporter (NT). dN is phosphorylated to deoxyribonucleotide triphosphate (dNTP) in a step-wise fashion using deoxyribonucleoside kinases such thymidine kinase (TK1) and deoxycytidine kinase (dCK); nucleoside monophosphate kinases (NMPKs); and nucleoside diphosphate kinases (NDPKs): the salvage pathway. dNTP is also produced via the de novo pathway through the reduction of ribonucleotide diphosphate (NDP) to deoxyribonucleotide (dNDP) catalyzed by ribonucleotide reductase (RR). dNTP is used for the synthesis of both nuclear and mitochondrial DNA. Mitochondrial dNTP arises from both an import from the cytosol and synthesis in the mitochondrial through the salvage pathway. Mitochondrial DNA contains genes that encodes for essential proteins of the electronic transport chain (ETC). Monophosphates of both endogenous and nucleoside analog nucleotides can be efflux by ATP-Binding Cassette (ABC) proteins in cell membrane. B. Biosynthesis of nucleotides during ART-induced mitochondrial toxicity. Nucleoside analogs (NA) are metabolized in a step-wise fashion catalyze by the enzymes of the salvage pathway in the cytosol and mitochondria. The metabolism and usage of nucleoside analog triphosphates (NA-PPP) with time lead to competitive and feedback inhibition of the metabolism of endogenous nucleotides. Decreased synthesis of ribonucleotides (NMP, ribonucleotide monophosphate; NDP, ribonucleotide diphosphate) and dNTPs result in decreased DNA synthesis in the nucleus and mitochondrial; indicated by fading of the endogenous pathway. Analog triphosphate (NA-PPP) incorporation in DNA results inhibition of nuclear and mitochondrial DNA synthesis. Compensatory attempt at increasing DNA synthesis results in increased expression of deoxyribonucleoside kinases (TK1/2, dCK). The excess of analog metabolites could contribute to five potential mechanisms of mitochondrial toxicity numbered in the diagram: [1] Competitive inhibition of nucleotide metabolism resulting in decreased DNA synthesis; [2] Inhibition of Pol-γ by NA-PPP; [3] Compensatory proliferation of mtDNA; [4] Direct effect of ART on mitochondrial DNA replication and translation processes; [5] Production of reactive oxygen species (ROS).
